# MED12 (mediator complex subunit 12)

Organism: Homo sapiens
Source: CollecTRI2
Regulator class: transcription cofactor
Content: signed links from curated resources and from text mining of abstracts (ExTRI2); counts in brackets are statements of an increase or a decrease

Activated targets (16):
- GOT2 (glutamic-oxaloacetic transaminase 2): ExTRI2; PMID 35715314
- KYAT1 (kynurenine aminotransferase 1): ExTRI2; PMID 35715314
- SOX17 (SRY-box transcription factor 17): ExTRI2; PMID 18394596
- CDK8 (cyclin dependent kinase 8): ExTRI2 (5 up, 0 down); PMID 31988137, 35111243, 24746821, 19047373
- PCNA (proliferating cell nuclear antigen): ExTRI2; PMID 33036796
- PPARG (peroxisome proliferator activated receptor gamma): ExTRI2 (2 up, 0 down); PMID 35018809
- KYAT3 (kynurenine aminotransferase 3): ExTRI2; PMID 35715314
- MYC (MYC proto-oncogene, bHLH transcription factor): ExTRI2; PMID 29507187
- EGFR (epidermal growth factor receptor): ExTRI2 (3 up, 0 down); PMID 29735544
- SERPINE1 (serpin family E member 1): ExTRI2; PMID 27967206
- BCL6 (BCL6 transcription repressor): ExTRI2; PMID 35091793
- MEF2A (myocyte enhancer factor 2A): ExTRI2; PMID 28724790
- CCNC (cyclin C): ExTRI2 (2 up, 0 down); PMID 30099503, 29440396
- VIM (vimentin): ExTRI2; PMID 24938407
- MIR29A (microRNA 29a): ExTRI2; PMID 34491311
- FN1 (fibronectin 1): ExTRI2; PMID 27967206

Repressed targets (28):
- ACTA1 (actin alpha 1, skeletal muscle): ExTRI2; PMID 38041927
- AKT1 (AKT serine/threonine kinase 1): ExTRI2; PMID 37516697
- BMP4 (bone morphogenetic protein 4): ExTRI2; PMID 30729724
- CCND1 (cyclin D1): ExTRI2; PMID 32046450
- CD24 (CD24 molecule): ExTRI2; PMID 24657878
- CD86 (CD86 molecule): ExTRI2; PMID 37813864
- CDKN1A (cyclin dependent kinase inhibitor 1A): ExTRI2 (1 up, 2 down); PMID 26601288, 17612495
- CTNNB1 (catenin beta 1): ExTRI2 (2 up, 5 down); PMID 27967206, 16565090, 32046450, 26820714, 22223266, 33036796
- CYP1B1 (cytochrome P450 family 1 subfamily B member 1): ExTRI2; PMID 35715314
- DCTN6 (dynactin subunit 6): ExTRI2; PMID 24938407
- EPO (erythropoietin): ExTRI2 (2 up, 1 down); PMID 30554729
- HMGA2 (high mobility group AT-hook 2): ExTRI2 (1 up, 2 down); PMID 30376129, 24390224
- IGF2 (insulin like growth factor 2): ExTRI2 (0 up, 2 down); PMID 25015674
- IL2RA (interleukin 2 receptor subunit alpha): ExTRI2; PMID 36356142
- LIMK2 (LIM domain kinase 2): ExTRI2; PMID 31072327
- MIAT (myocardial infarction associated transcript): ExTRI2; PMID 34491311
- MMP9 (matrix metallopeptidase 9): ExTRI2 (0 up, 2 down); PMID 38041927
- MTOR (mechanistic target of rapamycin kinase): ExTRI2; PMID 32046450
- NEUROG2 (neurogenin 2): ExTRI2; PMID 30729724
- RAD51B (RAD51 paralog B): ExTRI2 (0 up, 2 down); PMID 26787895, 24980722
- SDC2 (syndecan 2): ExTRI2; PMID 27188461
- SOX9 (SRY-box transcription factor 9): ExTRI2; PMID 21628799, 12136106
- SRA1 (steroid receptor RNA activator 1): ExTRI2; PMID 31507331
- TDO2 (tryptophan 2,3-dioxygenase): ExTRI2 (1 up, 2 down); PMID 10554491, 37607000, 35064560, 34116832
- TGFBR2 (transforming growth factor beta receptor 2): ExTRI2; PMID 23178117
- TNFSF11 (TNF superfamily member 11): ExTRI2; PMID 30538295
- TP53 (tumor protein p53): ExTRI2; PMID 35091793
- WNT4 (Wnt family member 4): ExTRI2 (1 up, 5 down); PMID 32046450, 26820714, 27967206, 22223266, 33036796

Targets with no sign in the literature, given a positive sign by the database's default rules (15):
- VDR (vitamin D receptor): ExTRI2; PMID 35091793
- ESR1 (estrogen receptor 1): ExTRI2; PMID 22913342
- TERT (telomerase reverse transcriptase): ExTRI2; PMID 33727697, 31411343
- NANOG (Nanog homeobox): ExTRI2; PMID 19036726
- PTGDS (prostaglandin D2 synthase): ExTRI2; PMID 29568968
- HOPX (HOP homeobox): ExTRI2; PMID 18234960
- CBR3 (carbonyl reductase 3): ExTRI2; PMID 29568968
- FOXP3 (forkhead box P3): IntAct; PMID 25126782
- COL4A2 (collagen type IV alpha 2 chain): ExTRI2; PMID 25015674
- CDK19 (cyclin dependent kinase 19): ExTRI2; PMID 29440396
- CUX1 (cut like homeobox 1): ExTRI2; PMID 35559861
- EGR1 (early growth response 1): ExTRI2; PMID 28369444
- HSPA4 (heat shock protein family A (Hsp70) member 4): ExTRI2; PMID 34056708
- DBF4 (DBF4-CDC7 kinase regulatory subunit): ExTRI2; PMID 27341472
- FOXK1 (forkhead box K1): ExTRI2; PMID 35559861
